A compound

Properties:
  Formula: C5H10N2O3
  Exact mass: 146.0691
  Mol weight: 146.14

The compound described above: 3-Ureidoisobutyrate
KEGG compound C05100

Cross-references:
  PubChem: 7529
  NIKKAJI: J1.921.650K
